Purine nucleotide biosynthesis in Vibrio parahaemolyticus serotype O3:K6 (strain RIMD 2210633)

Class: Purine metabolism

Regulator: HTH-type transcriptional repressor PurR, gene purR (VP1030), UniProt Q87QW9
  Function: Is the main repressor of the genes involved in the de novo synthesis of purine nucleotides, regulating purB, purC, purEK, purF, purHD, purL, purMN and guaBA expression. PurR is allosterically activated to bind its cognate DNA by binding the purine corepressors, hypoxanthine or guanine, thereby effecting transcription repression.
